Curated chemical-gene interactions, Comparative Toxicogenomics Database (part 5 of 5)
Organism: Homo sapiens

- ATF5 protein affects the reaction [[lead acetate results in increased abundance of the compound] which results in decreased mitochondrion organization], in Neurons, Cell Line, Tumor (PMID 39547369)
- [lead acetate results in increased abundance of the compound] which results in decreased mitochondrion organization, in Neurons, Cell Line, Tumor, Mitochondria (PMID 31874198)
- [lead acetate results in increased abundance of the compound] which results in decreased mitochondrion organization, in Neurons, Cell Line, Tumor (PMID 39547369)
- PPIF protein affects the reaction [[lead acetate results in increased abundance of the compound] which results in decreased mitochondrion organization], in Neurons, Cell Line, Tumor, Mitochondria (PMID 31874198)
- the compound affects mitotic cell cycle process, in Neurons, Stem Cells, Cell Line (PMID 37467947)
- [the compound affects mitotic cell cycle process] which results in increased mitotic G1 phase, in Induced Pluripotent Stem Cells, Cell Line (PMID 37467947)
- [the compound affects mitotic cell cycle process] which results in increased mitotic S phase, in Induced Pluripotent Stem Cells, Cell Line (PMID 37467947)
- [the compound affects mitotic cell cycle process] which results in increased mitotic S phase, in Neurons, Stem Cells, Cell Line (PMID 37467947)
- the compound affects multicellular organismal response to stress, in Blood (PMID 22112310)
- [ATF5 protein affects the susceptibility to [lead acetate results in increased abundance of the compound]] which affects NADH dehydrogenase (ubiquinone) activity, in Neurons, Cell Line, Tumor (PMID 39547369)
- the compound results in increased necrotic cell death, in Neuroglia, Cell Line, Tumor (PMID 34165617)
- N,N'-Bis(2-mercaptoethyl)isophthalamide inhibits the reaction [the compound results in increased necrotic cell death], in Neuroglia, Cell Line, Tumor (PMID 34165617)
- the compound results in increased negative regulation of cell growth, in Neurons (PMID 37142061)
- the compound results in increased negative regulation of cell population proliferation, in Neurons (PMID 37142061)
- the compound results in increased negative regulation of cellular metabolic process, in THP-1 Cells, Mitochondria (PMID 34189835)
- the compound results in increased negative regulation of cellular metabolic process, in A549 Cells, Mitochondria (PMID 34189835)
- the compound results in increased negative regulation of cellular metabolic process, in HaCaT Cells, Mitochondria (PMID 34189835)
- the compound affects negative regulation of flagellated sperm motility, in Semen, Spermatozoa (PMID 32976933)
- the compound results in increased negative regulation of lymphoid progenitor cell differentiation, in Leukocytes, Mononuclear (PMID 32428222)
- [lead nitrate results in increased abundance of the compound] which results in increased negative regulation of mitotic cell cycle, in A549 Cells (PMID 30738203)
- titanium dioxide inhibits the reaction [[lead nitrate results in increased abundance of the compound] which results in increased negative regulation of mitotic cell cycle], in A549 Cells (PMID 30738203)
- the compound results in increased negative regulation of reactive oxygen species biosynthetic process, in HaCaT Cells (PMID 34189835)
- the compound results in increased negative regulation of reactive oxygen species biosynthetic process, in THP-1 Cells (PMID 34189835)
- the compound results in increased negative regulation of reactive oxygen species biosynthetic process, in A549 Cells (PMID 34189835)
- the compound results in increased negative regulation of superoxide dismutase activity, in Fetal Blood, Serum (PMID 30031113)
- [Opium co-treated with the compound] results in increased negative regulation of superoxide dismutase activity, in Blood (PMID 30081045)
- the compound results in increased neuron apoptotic process, in Neurons, Stem Cells, Cell Line (PMID 37467947)
- BACH1 gene mutant form inhibits the reaction [[lead acetate results in increased abundance of the compound] which results in decreased neuron differentiation], in Cell Line, Tumor, Axons, Synapses (PMID 36096218)
- Hemin inhibits the reaction [[lead acetate results in increased abundance of the compound] which results in decreased neuron differentiation], in Cell Line, Tumor, Axons, Synapses (PMID 36096218)
- [lead acetate results in increased abundance of the compound] which results in decreased neuron differentiation, in Cell Line, Tumor, Axons, Synapses (PMID 36096218)
- the compound affects neuron differentiation, in Embryoid Bodies, Cell Line (PMID 37467947)
- the compound results in decreased neuron differentiation, in Embryonic Stem Cells (PMID 24519525)
- ATF5 protein affects the reaction [[lead acetate results in increased abundance of the compound] which results in decreased oxidative phosphorylation], in Neurons, Cell Line, Tumor (PMID 39547369)
- ATF5 protein affects the reaction [[[lead acetate results in increased abundance of the compound] which results in decreased oxidative phosphorylation] which results in decreased proton-transporting ATP synthase activity, rotational mechanism], in Neurons, Cell Line, Tumor (PMID 39547369)
- [lead acetate results in increased abundance of the compound] which results in decreased oxidative phosphorylation, in Neurons, Cell Line, Tumor (PMID 39547369)
- [lead nitrate results in increased abundance of the compound] which results in decreased plasma membrane organization, in A549 Cells (PMID 30738203)
- titanium dioxide inhibits the reaction [[lead nitrate results in increased abundance of the compound] which results in decreased plasma membrane organization], in A549 Cells (PMID 30738203)
- the compound results in increased plasma membrane phospholipid scrambling, in Erythrocytes (PMID 21482638)
- [the compound results in increased plasma membrane phospholipid scrambling] which affects the localization of Phosphatidylserines, in Erythrocytes (PMID 21482638)
- [[Industrial Waste results in increased abundance of Trace Elements] which results in increased abundance of the compound] which results in decreased platelet formation, in Blood Platelets (PMID 34083740)
- [Industrial Waste results in increased abundance of the compound] which results in decreased platelet morphogenesis, in Blood, Blood Platelets (PMID 39461408)
- the compound results in increased positive regulation of bone resorption, in Bone and Bones (PMID 23247522)
- [the compound results in increased positive regulation of bone resorption] which results in increased abundance of deoxypyridinoline, in Urine (PMID 23247522)
- [the compound co-treated with APP protein modified form] results in increased positive regulation of cell death, in Neurons, Cell Line, Tumor (PMID 22610977)
- the compound results in increased positive regulation of cell death, in Neurons, Cell Line, Tumor (PMID 22610977, 24881885)
- [lead nitrate results in increased abundance of the compound] which results in increased positive regulation of cellular senescence, in Chorion, Trophoblasts, Cells, Cultured (PMID 39579145)
- [lead nitrate results in increased abundance of the compound] which results in increased positive regulation of cytokine production involved in inflammatory response, in Chorion, Trophoblasts, Cells, Cultured (PMID 39579145)
- the compound results in increased positive regulation of cytolysis, in THP-1 Cells (PMID 34189835)
- the compound results in increased positive regulation of cytolysis, in HaCaT Cells (PMID 34189835)
- the compound results in increased positive regulation of erythrocyte clearance, in Macrophages (PMID 21482638)
- [Metals, Heavy results in increased abundance of [Cadmium co-treated with the compound co-treated with Mercury co-treated with Arsenic]] which results in increased positive regulation of glomerular filtration, in Kidney (PMID 31326826)
- [Ethanol co-treated with the compound] results in increased positive regulation of lipid catabolic process, in Neurons (PMID 37142061)
- the compound results in increased positive regulation of lipid catabolic process, in Neurons (PMID 37142061)
- the compound results in decreased positive regulation of multicellular organism growth, in Fetus (PMID 25224708)
- [lead acetate results in increased abundance of the compound] which results in increased positive regulation of oligodendrocyte differentiation, in Human Embryonic Stem Cells, Oligodendrocyte Precursor Cells, Cells, Cultured (PMID 32458983)
- the compound results in increased positive regulation of phagocytosis, in Macrophages (PMID 21482638)
- [the compound results in decreased abundance of Adenosine Triphosphate] which results in decreased positive regulation of phospholipid translocation, in Erythrocytes (PMID 21482638)
- the compound results in decreased positive regulation of phospholipid translocation, in Erythrocytes (PMID 21482638)
- [the compound results in decreased positive regulation of phospholipid translocation] which affects the localization of Phosphatidylserines, in Erythrocytes (PMID 21482638)
- [Ethanol co-treated with the compound] results in increased positive regulation of reactive oxygen species biosynthetic process, in Neurons (PMID 37142061)
- the compound results in increased positive regulation of reactive oxygen species biosynthetic process, in Neurons, Cell Line, Tumor (PMID 24881885)
- the compound results in increased positive regulation of reactive oxygen species biosynthetic process, in Neurons (PMID 37142061)
- MCU protein inhibits the reaction [the compound results in increased positive regulation of reactive oxygen species biosynthetic process], in Neurons, Cell Line, Tumor (PMID 24881885)
- N-(1,3-benzodioxol-5-ylmethyl)-2,6-dichlorobenzamide inhibits the reaction [[the compound co-treated with Ethanol] results in increased positive regulation of reactive oxygen species biosynthetic process], in Neurons (PMID 37142061)
- N-(1,3-benzodioxol-5-ylmethyl)-2,6-dichlorobenzamide inhibits the reaction [the compound results in increased positive regulation of reactive oxygen species biosynthetic process], in Neurons (PMID 37142061)
- Ru 360 promotes the reaction [the compound results in increased positive regulation of reactive oxygen species biosynthetic process], in Neurons, Cell Line, Tumor (PMID 24881885)
- Spermine inhibits the reaction [the compound results in increased positive regulation of reactive oxygen species biosynthetic process], in Neurons, Cell Line, Tumor (PMID 24881885)
- the compound results in increased positive regulation of superoxide dismutase activity, in Semen, Spermatozoa (PMID 32976933)
- the compound results in increased positive regulation of systemic arterial blood pressure, in Arteries (PMID 23484121)
- the compound results in increased positive regulation of systemic arterial blood pressure, in Cardiovascular System (PMID 19921116)
- MT4 gene SNP affects the reaction [the compound results in increased positive regulation of systemic arterial blood pressure], in Cardiovascular System (PMID 19921116)
- Copper inhibits the reaction [the compound results in increased positive regulation of tumor necrosis factor production], in Serum (PMID 29028684)
- [Elements results in increased abundance of the compound] which results in increased positive regulation of tumor necrosis factor production, in Serum (PMID 31652851)
- the compound results in increased positive regulation of tumor necrosis factor production, in Serum (PMID 29028684)
- TNF gene SNP affects the reaction [the compound results in increased positive regulation of tumor necrosis factor production], in Serum (PMID 29028684)
- [lead acetate results in increased abundance of the compound] promotes the reaction [[APP protein co-treated with APP protein modified form] results in decreased protein kinase C activity], in Neurons, Cell Line, Tumor (PMID 31843630)
- [lead acetate results in increased abundance of the compound] promotes the reaction [APP protein modified form results in decreased protein kinase C activity], in Neurons, Cell Line, Tumor, Intracellular Space (PMID 31843630)
- [lead acetate results in increased abundance of the compound] promotes the reaction [APP protein results in decreased protein kinase C activity], in Neurons, Cell Line, Tumor, Intracellular Space (PMID 31843630)
- [lead acetate results in increased abundance of the compound] which results in decreased protein kinase C activity, in Neurons, Cell Line, Tumor (PMID 31843630)
- [amyloid beta-protein (1-40) co-treated with the compound] results in increased protein oxidation, in Microglia, Cell Line, Transformed (PMID 38700421)
- [amyloid beta-protein (25-35) co-treated with the compound] results in increased protein oxidation, in Microglia, Cell Line, Transformed (PMID 38700421)
- [the compound co-treated with amyloid beta-protein (1-40) co-treated with amyloid beta-protein (25-35)] results in increased protein oxidation, in Microglia, Cell Line, Transformed (PMID 38700421)
- [Opium co-treated with the compound] results in increased protein oxidation, in Blood (PMID 30081045)
- [lead acetate results in increased abundance of the compound] which results in decreased proton-transporting ATP synthase activity, rotational mechanism, in Neurons, Cell Line, Tumor (PMID 39547369)
- the compound affects protoporphyrinogen IX metabolic process, in Blood (PMID 19938001)
- [the compound affects protoporphyrinogen IX metabolic process] which results in increased abundance of protoporphyrin IX, in Blood (PMID 19938001)
- [lead acetate results in increased abundance of the compound] which results in decreased P-type sodium:potassium-exchanging transporter activity, in Neurons, Cell Line, Tumor (PMID 31874198)
- PPIF protein affects the reaction [[lead acetate results in increased abundance of the compound] which results in decreased P-type sodium:potassium-exchanging transporter activity], in Neurons, Cell Line, Tumor (PMID 31874198)
- Ascorbic Acid inhibits the reaction [[lead acetate results in increased abundance of the compound] which results in increased reactive oxygen species biosynthetic process], in Hep G2 Cells (PMID 31610155)
- [lead acetate results in increased abundance of the compound] which results in increased reactive oxygen species biosynthetic process, in Hep G2 Cells (PMID 31610155)
- [lead acetate results in increased abundance of the compound] which results in increased reactive oxygen species biosynthetic process, in Neurons, Cell Line, Tumor, Mitochondria (PMID 31874198)
- [lead acetate results in increased abundance of the compound] which results in increased reactive oxygen species biosynthetic process, in Neurons, Cell Line, Tumor (PMID 31874198)
- [[lead acetate results in increased abundance of the compound] which results in increased reactive oxygen species biosynthetic process] which results in increased abundance of Reactive Oxygen Species, in Neurons, Cell Line, Tumor, Mitochondria (PMID 31874198)
- [[lead acetate results in increased abundance of the compound] which results in increased reactive oxygen species biosynthetic process] which results in increased abundance of Reactive Oxygen Species, in Neurons, Cell Line, Tumor (PMID 31874198)
- [lead nitrate results in increased abundance of the compound] which results in increased reactive oxygen species biosynthetic process, in A549 Cells (PMID 30738203)
- PPIF protein affects the reaction [[[lead acetate results in increased abundance of the compound] which results in increased reactive oxygen species biosynthetic process] which results in increased abundance of Reactive Oxygen Species], in Neurons, Cell Line, Tumor, Mitochondria (PMID 31874198)
- PPIF protein affects the reaction [[[lead acetate results in increased abundance of the compound] which results in increased reactive oxygen species biosynthetic process] which results in increased abundance of Reactive Oxygen Species], in Neurons, Cell Line, Tumor (PMID 31874198)
- Rosmarinic Acid inhibits the reaction [[lead acetate results in increased abundance of the compound] which results in increased reactive oxygen species biosynthetic process], in Hep G2 Cells (PMID 31610155)
- titanium dioxide inhibits the reaction [[lead nitrate results in increased abundance of the compound] which results in increased reactive oxygen species biosynthetic process], in A549 Cells (PMID 30738203)
- [[amyloid beta-protein (1-40) co-treated with the compound] results in increased reactive oxygen species metabolic process] which results in increased abundance of Reactive Oxygen Species, in Microglia, Cell Line, Transformed, Intracellular Space (PMID 38700421)
- [[amyloid beta-protein (25-35) co-treated with amyloid beta-protein (1-40)] co-treated with [lead acetate results in increased abundance of the compound]] affects reactive oxygen species metabolic process, in Neurons, Cell Line, Tumor, Mitochondria (PMID 35300571)
- [[[amyloid beta-protein (25-35) co-treated with amyloid beta-protein (1-40)] co-treated with [lead acetate results in increased abundance of the compound]] affects reactive oxygen species metabolic process] which results in increased abundance of Reactive Oxygen Species, in Neurons, Cell Line, Tumor, Mitochondria (PMID 35300571)
- [[amyloid beta-protein (25-35) co-treated with amyloid beta-protein (1-40) co-treated with the compound] results in increased reactive oxygen species metabolic process] which results in increased abundance of Reactive Oxygen Species, in Microglia, Cell Line, Transformed, Intracellular Space (PMID 38700421)
- [[amyloid beta-protein (25-35) co-treated with the compound] results in increased reactive oxygen species metabolic process] which results in increased abundance of Reactive Oxygen Species, in Microglia, Cell Line, Transformed (PMID 38700421)
- [lead acetate results in increased abundance of the compound] which affects reactive oxygen species metabolic process, in Neurons, Cell Line, Tumor, Mitochondria (PMID 35300571)
- [[lead acetate results in increased abundance of the compound] which affects reactive oxygen species metabolic process] which results in increased abundance of Reactive Oxygen Species, in Neurons, Cell Line, Tumor, Mitochondria (PMID 35300571)
- [[lead acetate results in increased abundance of the compound] which co-treated with amyloid beta-protein (1-40)] affects reactive oxygen species metabolic process, in Neurons, Cell Line, Tumor, Mitochondria (PMID 35300571)
- [[[lead acetate results in increased abundance of the compound] which co-treated with amyloid beta-protein (1-40)] affects reactive oxygen species metabolic process] which results in increased abundance of Reactive Oxygen Species, in Neurons, Cell Line, Tumor, Mitochondria (PMID 35300571)
- [[lead acetate results in increased abundance of the compound] which co-treated with amyloid beta-protein (25-35)] affects reactive oxygen species metabolic process, in Neurons, Cell Line, Tumor, Mitochondria (PMID 35300571)
- [[[lead acetate results in increased abundance of the compound] which co-treated with amyloid beta-protein (25-35)] affects reactive oxygen species metabolic process] which results in increased abundance of Reactive Oxygen Species, in Neurons, Cell Line, Tumor, Mitochondria (PMID 35300571)
- [lead acetate results in increased abundance of the compound] which results in increased reactive oxygen species metabolic process, in Neurons, Cell Line, Tumor (PMID 39032614)
- [[lead acetate results in increased abundance of the compound] which results in increased reactive oxygen species metabolic process] which results in increased abundance of Reactive Oxygen Species, in Neurons, Cell Line, Tumor, Intracellular Space (PMID 39032614)
- the compound results in increased reactive oxygen species metabolic process, in Microglia, Cell Line, Transformed (PMID 38700421)
- [the compound results in increased reactive oxygen species metabolic process] which results in increased abundance of Reactive Oxygen Species, in Microglia, Cell Line, Transformed, Intracellular Space (PMID 38700421)
- NFE2L2 protein affects the reaction [Rutin inhibits the reaction [[[lead acetate results in increased abundance of the compound] which results in increased reactive oxygen species metabolic process] which results in increased abundance of Reactive Oxygen Species]], in Neurons, Cell Line, Tumor, Intracellular Space (PMID 39032614)
- Rutin inhibits the reaction [[[lead acetate results in increased abundance of the compound] which results in increased reactive oxygen species metabolic process] which results in increased abundance of Reactive Oxygen Species], in Neurons, Cell Line, Tumor, Intracellular Space (PMID 39032614)
- the compound affects regulation of amyloid-beta formation, in Plasma (PMID 22313790)
- [ALAD gene polymorphism affects the susceptibility to the compound] which affects regulation of blood pressure, in Cardiovascular System (PMID 20123609)
- [HFE protein polymorphism results in increased susceptibility to the compound] which affects regulation of blood pressure, in Cardiovascular System (PMID 20478760)
- [Industrial Waste results in increased abundance of the compound] which affects regulation of blood pressure, in Cardiovascular System (PMID 39461408)
- the compound affects regulation of blood pressure, in Cardiovascular System (PMID 18087585, 33407552)
- [VDR gene SNP affects the susceptibility to the compound] which affects regulation of blood pressure, in Blood Vessels (PMID 25582168)
- the compound affects regulation of bone remodeling, in Blood (PMID 21839992)
- the compound affects regulation of cortisol secretion, in Saliva (PMID 26926653)
- [the compound affects regulation of cortisol secretion] which affects the abundance of Hydrocortisone, in Saliva (PMID 26926653)
- the compound affects regulation of DNA methylation, in Blood (PMID 26115033)
- [Cadmium co-treated with the compound] results in increased regulation of excretion, in Urine (PMID 23806787)
- the compound affects regulation of genetic imprinting, in Blood (PMID 26115033)
- the compound affects regulation of glomerular filtration, in Blood (PMID 25424620)
- the compound affects regulation of heart rate, in Heart (PMID 17107858)
- the compound affects regulation of humoral immune response mediated by circulating immunoglobulin, in Immune Sera (PMID 32276596)
- [amyloid beta-protein (1-40) co-treated with amyloid beta-protein (23-35)] promotes the reaction [[lead acetate results in increased abundance of the compound] which affects regulation of mitochondrial membrane potential], in Neurons, Cell Line, Tumor, Mitochondria (PMID 35300571)
- amyloid beta-protein (25-35) promotes the reaction [[lead acetate results in increased abundance of the compound] which affects regulation of mitochondrial membrane potential], in Neurons, Cell Line, Tumor, Mitochondria (PMID 35300571)
- [lead acetate results in increased abundance of the compound] which affects regulation of mitochondrial membrane potential, in Neurons, Cell Line, Tumor, Mitochondrial Membranes (PMID 31874198)
- [lead acetate results in increased abundance of the compound] which affects regulation of mitochondrial membrane potential, in Neurons, Cell Line, Tumor, Mitochondria (PMID 35300571)
- [[lead acetate results in increased abundance of the compound] which co-treated with amyloid beta-protein (1-40)] affects regulation of mitochondrial membrane potential, in Neurons, Cell Line, Tumor, Mitochondria (PMID 35300571)
- [lead nitrate results in increased abundance of the compound] which affects regulation of mitochondrial membrane potential, in A549 Cells, Mitochondrial Membranes (PMID 30738203)
- PPIF protein affects the reaction [[lead acetate results in increased abundance of the compound] which affects regulation of mitochondrial membrane potential], in Neurons, Cell Line, Tumor, Mitochondrial Membranes (PMID 31874198)
- titanium dioxide inhibits the reaction [[lead nitrate results in increased abundance of the compound] which affects regulation of mitochondrial membrane potential], in A549 Cells, Mitochondrial Membranes (PMID 30738203)
- the compound results in decreased regulation of multicellular organism growth, in Body Regions (PMID 26715556)
- Zinc inhibits the reaction [the compound results in decreased regulation of multicellular organism growth], in Body Regions (PMID 26715556)
- the compound affects regulation of myeloid leukocyte differentiation, in Blood, Myeloid Cells (PMID 28973681)
- the compound results in decreased regulation of renal system process, in Blood (PMID 19921116)
- MT4 gene SNP affects the reaction [the compound results in decreased regulation of renal system process], in Blood (PMID 19921116)
- the compound affects regulation of response to oxidative stress, in Prostate (PMID 23479318)
- the compound affects regulation of systemic arterial blood pressure, in Blood Vessels (PMID 28292314)
- TNF gene SNP affects the reaction [[Elements results in increased abundance of the compound] which affects regulation of tumor necrosis factor production], in Serum (PMID 31652851)
- [the compound co-treated with Cadmium co-treated with Mercury co-treated with Copper co-treated with Zinc co-treated with Manganese co-treated with Chromium co-treated with Nickel] results in increased release of cytochrome c from mitochondria, in Hepatocytes, Cell Line, Mitochondria (PMID 29115570)
- Luteolin affects the reaction [[the compound co-treated with Cadmium co-treated with Mercury co-treated with Copper co-treated with Zinc co-treated with Manganese co-treated with Chromium co-treated with Nickel] results in increased release of cytochrome c from mitochondria], in Hepatocytes, Cell Line, Mitochondria (PMID 29115570)
- the compound results in increased renal filtration, in Kidney (PMID 16581550)
- the compound results in decreased renal system process, in Kidney, Kidney Glomerulus (PMID 33678412)
- the compound results in decreased response to auditory stimulus, in Brain Stem (PMID 27266277)
- [Tobacco Smoke Pollution affects response to lead ion] which results in increased abundance of the compound, in Blood (PMID 19938001)
- the compound affects response to oxidative stress, in Liver, Cell Line (PMID 23578882)
- the compound affects response to oxidative stress, in Hep G2 Cells (PMID 23578882)
- the compound affects response to oxidative stress, in Serum (PMID 30081045)
- [Opium co-treated with the compound] results in decreased response to redox state, in Blood (PMID 30081045)
- [[Opium co-treated with the compound] results in decreased response to redox state] which results in decreased abundance of Antioxidants, in Blood (PMID 30081045)
- the compound affects sensory perception of sound, in Ear (PMID 23022869)
- the compound results in decreased sensory perception of sound, in Brain Stem (PMID 27266277)
- the compound affects social behavior, in Brain (PMID 28569757)
- the compound results in decreased spermatogenesis, in Semen, Spermatozoa (PMID 32976933)
- [lead acetate results in increased abundance of the compound] which results in decreased superoxide dismutase activity, in Neurons, Cell Line, Tumor (PMID 31874198)
- [lead nitrate results in increased abundance of the compound] which results in decreased superoxide dismutase activity, in A549 Cells (PMID 30738203)
- PPIF protein affects the reaction [[lead acetate results in increased abundance of the compound] which results in decreased superoxide dismutase activity], in Neurons, Cell Line, Tumor (PMID 31874198)
- titanium dioxide inhibits the reaction [[lead nitrate results in increased abundance of the compound] which results in decreased superoxide dismutase activity], in A549 Cells (PMID 30738203)
- [[Industrial Waste results in increased abundance of the compound] which affects triglyceride metabolic process] which results in decreased abundance of Triglycerides, in Blood (PMID 39461408)
- [Opium co-treated with the compound] results in decreased urate metabolic process, in Blood (PMID 30081045)
- [[Opium co-treated with the compound] results in decreased urate metabolic process] which results in increased abundance of Urea, in Blood (PMID 30081045)
- the compound results in decreased visual perception, in Brain Stem (PMID 27266277)
- the compound results in decreased visual perception, in Eye (PMID 31666078)

Compound: Lead (MeSH D007854)
